MNXR148649: DNA-6-O-methylguanine:protein-L-cysteine S-methyltransferase

Reaction: DNA containing guanine + Protein S-methyl-L-cysteine = DNA containing 6-O-methylguanine + [Protein]-L-cysteine
Mass and charge balanced.
Compounds:
- DNA containing guanine (MNXM1103626; chebi:4300), C20H30N5O17P3*2, charge 0, SMILES [*][C@H]1C[C@H](OP(=O)(O)OC[C@H]2O[C@@H](N3C=NC4=C3N=C(N)NC4=O)C[C@@H]2OP(=O)(O)OC[C@H]2O[C@@H]([*])C[C@@H]2O)[C@@H](COP(=O)(O)O)O1
- Protein S-methyl-L-cysteine (MNXM728746; keggC:C03800), C5H8N2O2S*2, charge 0, SMILES [*]NC(=O)[C@H](CSC)NC([*])=O
- DNA containing 6-O-methylguanine (MNXM731693; chebi:4299), C21H32N5O17P3*2, charge 0, SMILES [*][C@H]1C[C@H](OP(=O)(O)OC[C@H]2O[C@@H](N3C=NC4=C(OC)N=C(N)N=C43)C[C@@H]2OP(=O)(O)OC[C@H]2O[C@@H]([*])C[C@@H]2O)[C@@H](COP(=O)(O)O)O1
- [Protein]-L-cysteine (MNXM73306; keggC:C02743), C4H6N2O2S*2, charge 0, SMILES [*]NC(=O)[C@H](CS)NC([*])=O
EC numbers: 2.1.1.63 (methylated-DNA--[protein]-cysteine S-methyltransferase)

The same reaction in each source database:
- KEGG R04314 (DNA-6-O-methylguanine:protein-L-cysteine S-methyltransferase): DNA containing 6-O-methylguanine + [Protein]-L-cysteine <=> Protein S-methyl-L-cysteine + DNA containing guanine
